Reaction: NADH + H+ + FAD <-> NAD+ + FADH2 (SABIO-RK)

Acinetobacter baylyi: flavin reductase (NADH) (EC 1.5.1.36), tgnA (Q6F9F5). Source: Elucidation of the trigonelline degradation pathway reveals previously undescribed enzymes and metabolites (PMID 29686076).
  FAD + H+ + NADH => FADH2 + NAD+; rate law Hill Cooperativity; recombinant; 25 °C; concentration(N-Methylnicotinate) 0.0003 M, Hill coefficient(FAD) 1.61 ± 0.3, Vmax 75 ± 7 s^-1, concentration(NADH) 0.0003 M, S_half(FAD) 1.3e-05 ± 2e-06 M, concentration(FAD) 0 to 5e-05 M
Bacillus thermoglucosidasius: phenol 2-monooxygenase (EC 1.14.13.7).
  NADH + FAD + H+ => NAD+ + FADH2; rate law Michaelis-Menten; recombinant; pH 7, 25 °C; concentration(FAD) 5e-07 to 1.6e-05 M, kcat/Km(FAD) 2.69e+07 M^-1 s^-1, concentration(NADH) 0.0002 M, Km(FAD) 1.6e-06 M, kcat 43 s^-1
  FAD + H+ + NADH => FADH2 + NAD+; rate law Michaelis-Menten; recombinant; pH 7, 53 °C; kcat 252 s^-1, Km(FAD) 1.5e-06 M, concentration(NADH) 5e-07 to 1.6e-05 M, kcat/Km(FAD) 1.68e+08 M^-1 s^-1
Bacillus thermoglucosidasius: phenol 2-monooxygenase (EC 1.14.13.7), pheA2 (Q9LAG2). Source: Phenol hydroxylase from Bacillus thermoglucosidasius A7, a two-protein component monooxygenase with a dual role for FAD (PMID 12968028).
  FAD + NADH + H+ => FADH2 + NAD+; rate law Michaelis-Menten; recombinant; pH 7, 53 °C; Km(NADH) 8.8e-06 M, kcat 225 s^-1, kcat/Km(NADH) 2.6e+07 M^-1 s^-1, concentration(NADH) 1e-06 to 0.000128 M
Burkholderia cepacia: FAD reductase (NADH) (EC 1.5.1.37), tftC (O87008). Source: Characterization of chlorophenol 4-monooxygenase (TftD) and NADH:FAD oxidoreductase (TftC) of Burkholderia cepacia AC1100 (PMID 19915006).
  FAD + NADH + H+ => NAD+ + FADH2; rate law Michaelis-Menten; recombinant; concentration(NADH) 2.5e-05 to 0.0002 M, Km(NADH) 4.53e-05 ± 4.5e-06 M, Vmax 0.002005 ± 0.0001283 mol s^-1 g^-1
  H+ + NADH + FAD => FADH2 + NAD+; rate law Michaelis-Menten; recombinant; concentration(FAD) 1e-06 to 8e-06 M, Vmax 0.002005 ± 0.0001283 mol s^-1 g^-1, Km(FAD) 2e-06 ± 3e-07 M
Cupriavidus necator: FAD reductase (NADH) (EC 1.5.1.37), hmp (P39662). Source: Nitric-oxide dioxygenase activity and function of flavohemoglobins. sensitivity to nitric oxide and carbon monoxide inhibition (PMID 10922365).
  NADH + FAD + H+ => FADH2 + NAD+; pH 7.8, 37 °C; concentration(NADH) 0.0001 M, kcat 0.05 s^-1, concentration(FAD) 2e-05 M
Escherichia coli: With NAD(+) or NADP(+) as acceptor (EC 1.5.1).
  H+ + NADH + FAD => NAD+ + FADH2; recombinant; pH 7.8, 22 °C; concentration(NADH) 0.00015 M, Vmax 0.0006333 mol s^-1 g^-1, Km(FAD) 3.1e-06 M
Escherichia coli: With NAD(+) or NADP(+) as acceptor (EC 1.5.1), hmp (P24232). Source: Steady-state and transient kinetics of Escherichia coli nitric-oxide dioxygenase (flavohemoglobin). The B10 tyrosine hydroxyl is essential for dioxygen binding and catalysis (PMID 10777548).
  H+ + FAD + NADH => FADH2 + NAD+; cofactor Heme; Vmax 0.06 s^-1, concentration(NADH) 0.0001 M, concentration(FAD) 2e-05 M
  H+ + NADH + FAD => FADH2 + NAD+; cofactor Heme
Escherichia coli: FAD reductase (NADH) (EC 1.5.1.37), hmp (P24232). Source: Nitric-oxide dioxygenase activity and function of flavohemoglobins. sensitivity to nitric oxide and carbon monoxide inhibition (PMID 10922365).
  FAD + H+ + NADH => NAD+ + FADH2; pH 7.8, 37 °C; concentration(FAD) 2e-05 M, concentration(NADH) 0.0001 M, kcat 0.07 s^-1
Homo sapiens: With NAD(+) or NADP(+) as acceptor (EC 1.1.1), AIFM1 (O95831). Source: Cowchock syndrome is associated with a mutation in apoptosis-inducing factor (PMID 23217327).
  FAD + H+ + NADH => FADH2 + NAD+; pH 7.4, 25 °C; Km(NADH) 0.00153 ± 6e-05 M, rate const. 0.00025 ± 3.333e-05 s^-1, rate const. 0.98 ± 0.02 s^-1
  H+ + NADH + FAD => NAD+ + FADH2
  NADH + FAD + H+ => FADH2 + NAD+
Pseudomonas sp.: With NADH or NADPH as one donor, and incorporation of one atom of oxygen (EC 1.14.13).
  NADH + H+ + FAD => FADH2 + NAD+; rate law Michaelis-Menten; pH 7.2, 30 °C; kcat 47 s^-1, concentration(unknown compound) 0.08 mg/ml, concentration(FAD) 0 to 0.0002 M, concentration(NADH) 0.0002 M, Km(FAD) 1e-05 ± 9e-07 M, kcat/Km(FAD) 4.05e+06 M^-1 s^-1
Pseudomonas sp.: With NADH or NADPH as one donor, and incorporation of one atom of oxygen (EC 1.14.13), O50215. Source: Biochemical characterization of StyAB from Pseudomonas sp. strain VLB120 as a two-component flavin-diffusible monooxygenase (PMID 15292130).
  H+ + NADH + FAD => NAD+ + FADH2; rate law Michaelis-Menten; recombinant; pH 7.2, 30 °C; Km(FAD) 1.16e-05 ± 1.4e-06 M, concentration(NADH) 0.0002 M, concentration(unknown compound) 0.0007 mg/ml, kcat/Km(FAD) 4.05e+06 M^-1 s^-1, concentration(FAD) 0 to 0.0002 M, kcat 47 s^-1
Saccharomyces cerevisiae: FAD reductase (NADH) (EC 1.5.1.37), YHB1 (P39676). Source: Nitric-oxide dioxygenase activity and function of flavohemoglobins. sensitivity to nitric oxide and carbon monoxide inhibition (PMID 10922365).
  FAD + H+ + NADH => FADH2 + NAD+; pH 7.8, 37 °C; concentration(FAD) 2e-05 M, concentration(NADH) 0.0001 M, kcat 0.09 s^-1
Thermus thermophilus: With NAD(+) or NADP(+) as acceptor (EC 1.5.1), TTHA0961 (Q5SJP7). Source: Crystal structure of the flavin reductase component (HpaC) of 4-hydroxyphenylacetate 3-monooxygenase from Thermus thermophilus HB8: Structural basis for the flavin affinity (PMID 17729270).
  H+ + FAD + NADH => NAD+ + FADH2; recombinant; pH 7, 30 °C; concentration(FAD) 0 to 0.0001 M, Km(FAD) 8.9e-06 M, concentration(unknown compound) 0.00015 mg/ml, kcat 2.4 s^-1, concentration(NADH) 0.0002 M
  NADH + H+ + FAD => NAD+ + FADH2; recombinant; pH 7, 30 °C; kcat 0.7 s^-1, Km(NADH) 3.68e-05 M, concentration(unknown compound) 0.0005 mg/ml, concentration(NADH) 0 to 0.0002 M, concentration(FAD) 0.0002 M
Thermus thermophilus: NADH dehydrogenase (EC 1.6.99.3), TT_C0057 (Q72LK2). Source: Modulation of activity of NADH oxidase from Thermus thermophilus through change in flexibility in the enzyme active site induced by Hofmeister series anions (PMID 14686918).
  NADH + FAD => FADH2 + NAD+; rate law Michaelis-Menten; recombinant; pH 7, 20 °C; kcat 5.36 s^-1, concentration(Thiocyanate) 0.5 M, Km(NADH) 1.56e-05 M, concentration(FAD) 0.00012 M, concentration(unknown compound) 1.2e-07 M, kcat/Km(NADH) 3.43e+05 M^-1 s^-1, concentration(NADH) 5e-06 to 0.0002 M
  NADH + FAD => NAD+ + FADH2; rate law Michaelis-Menten; recombinant; pH 7, 20 °C; concentration(unknown compound) 1.2e-07 M, concentration(NADH) 5e-06 to 0.0002 M, concentration(Perchlorate) 0.5 M, kcat 5.1 s^-1, kcat/Km(NADH) 3.26e+05 M^-1 s^-1, concentration(FAD) 0.00012 M, Km(NADH) 1.565e-05 M
  FAD + NADH => FADH2 + NAD+; rate law Michaelis-Menten; recombinant; pH 7, 20 °C; Km(NADH) 2.934e-05 M, concentration(FAD) 0.00012 M, concentration(NADH) 5e-06 to 0.0002 M, concentration(unknown compound) 1.2e-07 M, concentration(I-) 0.5 M, kcat/Km(NADH) 2.45e+05 M^-1 s^-1, kcat 7.18 s^-1
  NADH + FAD => NAD+ + FADH2; rate law Michaelis-Menten; recombinant; pH 7, 20 °C; concentration(Br-) 0.5 M, kcat 7.61 s^-1, concentration(unknown compound) 1.2e-07 M, concentration(FAD) 0.00012 M, Km(NADH) 2.09e-05 M, concentration(NADH) 5e-06 to 0.0002 M, kcat/Km(NADH) 3.64e+05 M^-1 s^-1
  FAD + NADH => FADH2 + NAD+; rate law Michaelis-Menten; recombinant; pH 7, 20 °C; concentration(NADH) 5e-06 to 0.0002 M, concentration(Cl-) 0.5 M, kcat/Km(NADH) 3.78e+05 M^-1 s^-1, kcat 5.01 s^-1, concentration(FAD) 0.00012 M, Km(NADH) 1.325e-05 M, concentration(unknown compound) 1.2e-07 M
  FAD + NADH => FADH2 + NAD+; rate law Michaelis-Menten; recombinant; pH 7, 20 °C; kcat 4.82 s^-1, Km(NADH) 1.286e-05 M, kcat/Km(NADH) 3.75e+05 M^-1 s^-1, concentration(NADH) 5e-06 to 0.0002 M, concentration(unknown compound) 1.2e-07 M, concentration(Acetate) 0.5 M, concentration(FAD) 0.00012 M
  FAD + NADH => FADH2 + NAD+; rate law Michaelis-Menten; recombinant; pH 7, 20 °C; concentration(NADH) 5e-06 to 0.0002 M, Km(NADH) 1.125e-05 M, concentration(Sulfate) 0.5 M, kcat/Km(NADH) 2.4e+05 M^-1 s^-1, concentration(FAD) 0.00012 M, kcat 2.68 s^-1, concentration(unknown compound) 1.2e-07 M
  NADH + FAD => NAD+ + FADH2; rate law Michaelis-Menten; recombinant; pH 7, 20 °C; kcat/Km(NADH) 2.43e+05 M^-1 s^-1, concentration(Dihydrogen phosphate) 0.5 M, concentration(FAD) 0.00012 M, concentration(NADH) 5e-06 to 0.0002 M, concentration(unknown compound) 1.2e-07 M, Km(NADH) 1.367e-05 M, kcat 3.32 s^-1
  FAD + NADH => FADH2 + NAD+; rate law Michaelis-Menten; recombinant; pH 7, 20 °C; concentration(Dihydrogen phosphate) 1 M, kcat/Km(NADH) 2.05e+05 M^-1 s^-1, concentration(NADH) 5e-06 to 0.0002 M, concentration(FAD) 0.00012 M, kcat 2.14 s^-1, concentration(unknown compound) 1.2e-07 M, Km(NADH) 1.045e-05 M
  FAD + NADH => NAD+ + FADH2; rate law Michaelis-Menten; recombinant; pH 7, 20 °C; kcat/Km(NADH) 1.32e+05 M^-1 s^-1, concentration(FAD) 0.00012 M, concentration(Dihydrogen phosphate) 1.5 M, concentration(NADH) 5e-06 to 0.0002 M, Km(NADH) 8.94e-06 M, kcat 1.18 s^-1, concentration(unknown compound) 1.2e-07 M
  FAD + NADH => FADH2 + NAD+; rate law Michaelis-Menten; recombinant; pH 7, 20 °C; concentration(NADH) 5e-06 to 0.0002 M, concentration(unknown compound) 1.2e-07 M, kcat 0.38 s^-1, concentration(FAD) 0.00012 M, concentration(Dihydrogen phosphate) 2 M
  NADH + FAD => FADH2 + NAD+; rate law Michaelis-Menten; recombinant; pH 7, 20 °C; concentration(FAD) 0.00012 M, concentration(NADH) 5e-06 to 0.0002 M, Km(NADH) 3.055e-05 M, concentration(unknown compound) 1.2e-07 M, kcat 1 s^-1, kcat/Km(NADH) 3.3e+06 M^-1 s^-1, concentration(Thiocyanate) 1 M
  FAD + NADH => FADH2 + NAD+; rate law Michaelis-Menten; recombinant; pH 7, 20 °C; concentration(NADH) 5e-06 to 0.0002 M, concentration(FAD) 0.00012 M, concentration(unknown compound) 1.2e-07 M, kcat 0.78 s^-1, concentration(Thiocyanate) 1.5 M
  FAD + NADH => FADH2 + NAD+; rate law Michaelis-Menten; recombinant; pH 7, 20 °C; concentration(NADH) 5e-06 to 0.0002 M, kcat 0.49 s^-1, concentration(unknown compound) 1.2e-07 M, concentration(Thiocyanate) 2 M, concentration(FAD) 0.00012 M
  FAD + NADH => NAD+ + FADH2; rate law Michaelis-Menten; recombinant; pH 7, 20 °C; kcat/Km(NADH) 1.8e+06 M^-1 s^-1, concentration(Perchlorate) 1 M, concentration(unknown compound) 1.2e-07 M, concentration(NADH) 5e-06 to 0.0002 M, concentration(FAD) 0.00012 M, Km(NADH) 4.422e-05 M, kcat 0.81 s^-1
  FAD + NADH => NAD+ + FADH2; rate law Michaelis-Menten; recombinant; pH 7, 20 °C; concentration(unknown compound) 1.2e-07 M, kcat 0.54 s^-1, concentration(Perchlorate) 1.5 M, concentration(NADH) 5e-06 to 0.0002 M, concentration(FAD) 0.00012 M
  FAD + NADH => FADH2 + NAD+; rate law Michaelis-Menten; recombinant; pH 7, 20 °C; concentration(unknown compound) 1.2e-07 M, concentration(Perchlorate) 2 M, concentration(FAD) 0.00012 M, concentration(NADH) 5e-06 to 0.0002 M, kcat 0.27 s^-1
  FAD + NADH => FADH2 + NAD+; rate law Michaelis-Menten; recombinant; pH 7, 20 °C; concentration(unknown compound) 1.2e-07 M, concentration(I-) 1 M, concentration(FAD) 0.00012 M, concentration(NADH) 5e-06 to 0.0002 M, kcat 6.97 s^-1
  FAD + NADH => NAD+ + FADH2; rate law Michaelis-Menten; recombinant; pH 7, 20 °C; concentration(NADH) 5e-06 to 0.0002 M, concentration(I-) 1.5 M, concentration(unknown compound) 1.2e-07 M, kcat 3.86 s^-1, concentration(FAD) 0.00012 M
  NADH + FAD => NAD+ + FADH2; rate law Michaelis-Menten; recombinant; pH 7, 20 °C; concentration(NADH) 5e-06 to 0.0002 M, concentration(FAD) 0.00012 M, concentration(unknown compound) 1.2e-07 M, kcat 1.29 s^-1, concentration(I-) 2 M
  NADH + FAD => NAD+ + FADH2; rate law Michaelis-Menten; recombinant; pH 7, 20 °C; Km(NADH) 2.171e-05 M, concentration(NADH) 5e-06 to 0.0002 M, kcat/Km(NADH) 3.11e+05 M^-1 s^-1, concentration(Br-) 1 M, concentration(unknown compound) 1.2e-07 M, kcat 6.75 s^-1, concentration(FAD) 0.00012 M
  NADH + FAD => NAD+ + FADH2; rate law Michaelis-Menten; recombinant; pH 7, 20 °C; concentration(unknown compound) 1.2e-07 M, kcat/Km(NADH) 2.76e+05 M^-1 s^-1, concentration(Br-) 1.5 M, Km(NADH) 2.251e-05 M, concentration(FAD) 0.00012 M, kcat 6.22 s^-1, concentration(NADH) 5e-06 to 0.0002 M
  NADH + FAD => FADH2 + NAD+; rate law Michaelis-Menten; recombinant; pH 7, 20 °C; kcat 5.36 s^-1, concentration(FAD) 0.00012 M, concentration(unknown compound) 1.2e-07 M, concentration(Br-) 2 M, Km(NADH) 2.814e-05 M, concentration(NADH) 5e-06 to 0.0002 M, kcat/Km(NADH) 1.91e+05 M^-1 s^-1
  FAD + NADH => FADH2 + NAD+; rate law Michaelis-Menten; recombinant; pH 7, 20 °C; Km(NADH) 1.367e-05 M, concentration(FAD) 0.00012 M, concentration(Cl-) 1 M, concentration(unknown compound) 1.2e-07 M, kcat/Km(NADH) 5.55e+05 M^-1 s^-1, kcat 7.5 s^-1, concentration(NADH) 5e-06 to 0.0002 M
  FAD + NADH => FADH2 + NAD+; rate law Michaelis-Menten; recombinant; pH 7, 20 °C; concentration(Cl-) 1.5 M, concentration(unknown compound) 1.2e-07 M, kcat 6.64 s^-1, kcat/Km(NADH) 4.84e+05 M^-1 s^-1, concentration(NADH) 5e-06 to 0.0002 M, concentration(FAD) 0.00012 M, Km(NADH) 1.372e-05 M
  NADH + FAD => NAD+ + FADH2; rate law Michaelis-Menten; recombinant; pH 7, 20 °C; kcat 6.43 s^-1, kcat/Km(NADH) 4.8e+05 M^-1 s^-1, concentration(FAD) 0.00012 M, concentration(unknown compound) 1.2e-07 M, concentration(Cl-) 2 M, concentration(NADH) 5e-06 to 0.0002 M, Km(NADH) 1.34e-05 M
  NADH + FAD => NAD+ + FADH2; rate law Michaelis-Menten; recombinant; pH 7, 20 °C; concentration(FAD) 0.00012 M, kcat/Km(NADH) 5.8e+05 M^-1 s^-1, Km(NADH) 1.005e-05 M, concentration(unknown compound) 1.2e-07 M, concentration(Acetate) 1 M, kcat 4.82 s^-1, concentration(NADH) 5e-06 to 0.0002 M
  FAD + NADH => NAD+ + FADH2; rate law Michaelis-Menten; recombinant; pH 7, 20 °C; concentration(unknown compound) 1.2e-07 M, concentration(NADH) 5e-06 to 0.0002 M, concentration(FAD) 0.00012 M, concentration(Acetate) 1.5 M, Km(NADH) 1.894e-05 M, kcat/Km(NADH) 2.83e+05 M^-1 s^-1, kcat 5.36 s^-1
  NADH + FAD => FADH2 + NAD+; rate law Michaelis-Menten; recombinant; pH 7, 20 °C; concentration(Acetate) 2 M, concentration(unknown compound) 1.2e-07 M, Km(NADH) 2.812e-05 M, concentration(NADH) 5e-06 to 0.0002 M, kcat 4.95 s^-1, concentration(FAD) 0.00012 M, kcat/Km(NADH) 1.76e+05 M^-1 s^-1
  NADH + FAD => NAD+ + FADH2; rate law Michaelis-Menten; recombinant; pH 7, 20 °C; concentration(NADH) 5e-06 to 0.0002 M, concentration(unknown compound) 1.2e-07 M, concentration(Sulfate) 1 M, Km(NADH) 7.23e-06 M, kcat/Km(NADH) 3.03e+05 M^-1 s^-1, concentration(FAD) 0.00012 M, kcat 2.19 s^-1
  NADH + FAD => NAD+ + FADH2; rate law Michaelis-Menten; recombinant; pH 7, 20 °C; kcat 1.07 s^-1, concentration(Sulfate) 1.5 M, concentration(unknown compound) 1.2e-07 M, concentration(FAD) 0.00012 M, concentration(NADH) 5e-06 to 0.0002 M
  NADH + FAD => FADH2 + NAD+; rate law Michaelis-Menten; recombinant; pH 7, 20 °C; concentration(NADH) 5e-06 to 0.0002 M, kcat 0.86 s^-1, concentration(unknown compound) 1.2e-07 M, concentration(Sulfate) 2 M, concentration(FAD) 0.00012 M
  NADH + FAD => NAD+ + FADH2; rate law Michaelis-Menten; recombinant; pH 7, 20 °C; Km(NADH) 8.5e-06 ± 9e-07 M, concentration(NADH) 5e-06 to 0.0002 M, kcat 1.1 ± 0.11 s^-1, concentration(FAD) 0.00012 M, concentration(unknown compound) 1.2e-07 M, kcat/Km(NADH) 1.3e+05 M^-1 s^-1
  FAD + NADH => FADH2 + NAD+; rate law Michaelis-Menten; recombinant; pH 7, 20 °C; concentration(unknown compound) 1.2e-07 M, Km(NADH) 5.2e-06 M, concentration(NADH) 5e-06 to 0.0002 M, concentration(FAD) 0.00012 M, kcat 6.6 s^-1
Treponema hyodysenteriae: NADH dehydrogenase (EC 1.6.99.3). Source: Purification and characterization of NADH oxidase from Serpulina (Treponema) hyodysenteriae (PMID 8491717).
  Acceptor + NADH + H+ => Reduced acceptor + NAD+; rate law Michaelis-Menten; recombinant; pH 7, 22 °C; concentration(unknown compound) 2e-05 mg/ml, concentration(NADH) 7e-06 to 0.0001 M, Km(NADH) 1e-05 M, Vmax 0.001833 mol s^-1 g^-1